# E3 ubiquitin-protein ligase MARCH2 (gene MARCH2, UniProt Q9P0N8, HMDBP09285, locus 19p13.2); also called MARCH-II, Membrane-associated RING finger protein 2, Membrane-associated RING-CH protein II, RING finger protein 172

Organism: Homo sapiens
Type: enzyme
EC: 2.3.2.27
Location: Endosome membrane; Endoplasmic reticulum membrane; Lysosome membrane; Multi-pass membrane protein; Multi-pass membrane protein; Multi-pass membrane protein
General function: Involved in zinc ion binding
Specific function: E3 ubiquitin-protein ligase that may mediate ubiquitination of TFRC and CD86, and promote their subsequent endocytosis and sorting to lysosomes via multivesicular bodies. E3 ubiquitin ligases accept ubiquitin from an E2 ubiquitin- conjugating enzyme in the form of a thioester and then directly transfer the ubiquitin to targeted substrates. May be involved in endosomal trafficking through interaction with STX6
Domains: zf-C3HC4 (PF00097)

## Associated metabolites
Adenosine monophosphate; Pyrophosphate; Adenosine triphosphate; Phosphate

## Gene Ontology
Function: ion binding; zinc ion binding; transition metal ion binding; binding; metal ion binding; cation binding

## References
PMID 15489334, PMID 11042152, PMID 16428329, PMID 14722266, PMID 15689499